AMP biosynthesis via de novo pathway in Fusobacterium nucleatum

Class: Purine metabolism

Sub-pathway: AMP from IMP
Step 1 of 2: Adenylosuccinate synthetase, gene purA, UniProt O68581, EC 6.3.4.4
  IMP + L-aspartate + GTP = N(6)-(1,2-dicarboxyethyl)-AMP + GDP + phosphate + 2 H(+) [RHEA:15753]
  Cofactors: Mg(2+)
  Location: Cytoplasm
  Evidence for the pathway: by sequence model
